An enzyme

Reaction
* (2E,6E)-farnesol = (2Z,6E)-farnesol

Reactions in KEGG
* (2E,6E)-Farnesol <=> (2Z,6E)-Farnesol (R03265)

Substrates
* (2E,6E)-farnesol

Products
* (2Z,6E)-farnesol

Pathways
* Sesquiterpenoid and triterpenoid biosynthesis (map00909)

The enzyme described above: farnesol 2-isomerase
EC 5.2.1.9
Class: Isomerases > cis-trans-Isomerases > cis-trans Isomerases (only sub-subclass identified to date)
Systematic name: (2E,6E)-farnesol 2-cis-trans-isomerase
Also called: farnesol isomerase

History
* EC 5.2.1.9 created 1989

References
* Anastasis P et al. Biosynthesis of gamma-bisabolene in tissue-cultures of Andrographis paniculata. Can J Chem 62:2079-2088 (1984)
